Organism: Escherichia coli (strain UTI89 / UPEC)

Member: Glycogen debranching enzyme, gene glgX (UTI89_C3940), UniProt Q1R5J5, EC 3.2.1.196
  Hydrolysis of (1->6)-alpha-D-glucosidic linkages to branches with degrees of polymerization of three or four glucose residues in limit dextrin.
  Evidence for the pathway: by sequence model

Pathway: glycogen degradation (glycan degradation) in Escherichia coli (strain UTI89 / UPEC).
